A glycan

[Properties]
  Mass: 956.9 (Ino-P)
  Composition: (Gal)3 (LFuc)1 (Man)2 (Ino-P)1

This glycan is (Gal)3 (LFuc)1 (Man)2 (Ino-P)1.
KEGG glycan G11308

[Cross-references]
  GlyTouCan: G41370LF
  JCGGDB: JCGG-STR015487

[References]
  Jennemann R et al. Glycoinositolphosphosphingolipids (basidiolipids) of higher mushrooms. Eur J Biochem 268:1190-205 (2001) PMID:11231270
